Type: synthetic organic

Targets:
1. ghrelin receptor [GHSR] (antagonist, inverse agonist; pKi 7.1; human; PMID 36631279)
2. ghrelin receptor [Ghsr] (antagonist, inverse agonist; pKi 6.6; rat; PMID 36631279)

Ligand: PF-6870961